Relations of Homo sapiens B3GNT3 in Comparative Toxicogenomics Database, through Pathway Commons

B3GNT3 is affected by 4-nonylphenol [PMID 23626723]; 4-tert-octylphenol [PMID 23626723]; Lactic Acid [PMID 30851411]; N(alpha)-methyl-L-tryptophan [PMID 31054353]; O-methyleugenol [PMID 32234424]; Resveratrol [PMID 23557933]; S-(1,2-dichlorovinyl)-L-cysteine [PMID 35811015]; azaspiracid [PMID 28939011]; benzo[a]pyrene [PMID 22316170, 26238291, 27901495, 32417428]; cisplatin [PMID 27392435]; copper(II) sulfate [PMID 19549813]; cyclosporin A [PMID 25562108]; hydrogen peroxide [PMID 20044591]; leflunomide [PMID 28988120]; lipopolysaccharide [PMID 35811015]; paracetamol [PMID 29067470, 33387578]; silicon dioxide [PMID 25895662]; sodium arsenite [PMID 29301061, 32844245]; sodium dodecyl sulfate [PMID 31734321]; tris(2-butoxyethyl) phosphate [PMID 29024780].